A mathematical model

Component membrane
  values: V = -78.0414 millivolt, C = 10 microF per cm2
  d(V)/dtime = (-(i_Na + i_si + i_K2 + i_x1 + i_x2 + i_qr + i_K1 + i_Na_b + i_Cl_b)) / C
Component fast_sodium_current
  values: E_Na = 40 millivolt, g_Na = 150 milliS per cm2
  i_Na = g_Na * m^3 * h * (V - E_Na)
Component fast_sodium_current_m_gate
  values: m = 0.0256685
  alpha_m = 1 * (V + 47) / (1 - exp((-(V + 47)) / 10))
  beta_m = 40 * exp((-0.056) * (V + 72))
  d(m)/dtime = alpha_m * (1 - m) - beta_m * m
Component fast_sodium_current_h_gate
  values: h = 0.786564
  alpha_h = 0.0085 * exp((-0.184) * (V + 71))
  beta_h = 2.5 / (exp((-0.082) * (V + 10)) + 1)
  d(h)/dtime = alpha_h * (1 - h) - beta_h * h
Component secondary_inward_current
  values: g_si = 0.8 milliS per cm2, g_si_ = 0.04 milliS per cm2, E_si = 70 millivolt
  i_si = g_si * d * f * (V - E_si) + g_si_ * d1 * (V - E_si)
Component secondary_inward_current_d_gate
  values: d = 0.00293135
  alpha_d = 0.002 * (V + 40) / (1 - exp((-0.1) * (V + 40)))
  beta_d = 0.02 * exp((-0.0888) * (V + 40))
  d(d)/dtime = alpha_d * (1 - d) - beta_d * d
Component secondary_inward_current_f_gate
  values: f = 0.808739
  alpha_f = 0.000987 * exp((-0.04) * (V + 60))
  beta_f = 0.02 / (exp((-0.087) * (V + 26)) + 1)
  d(f)/dtime = alpha_f * (1 - f) - beta_f * f
Component secondary_inward_current_d1_gate
  d1 = 1 / (1 + exp((-0.15) * (V + 40)))
Component pacemaker_potassium_current
  values: E_K = -110 millivolt
  i_K2 = I_K2 * s
  I_K2 = 2.8 * (exp((V - E_K) / 25) - 1) / (exp((V + 60) / 12.5) + exp((V + 60) / 25))
Component pacemaker_potassium_current_s_gate
  values: s = 0.75474, E_s = -52 millivolt
  alpha_s = 0.001 * (V - E_s) / (1 - exp((-0.2) * (V - E_s)))
  beta_s = 5e-05 * exp((-0.067) * (V - E_s))
  d(s)/dtime = alpha_s * (1 - s) - beta_s * s
Component plateau_potassium_current1
  i_x1 = x1 * I_x1
  I_x1 = 1.2 * (exp((V + 95) / 25) - 1) / exp((V + 45) / 25)
Component plateau_potassium_current1_x1_gate
  values: x1 = 0.0203029
  alpha_x1 = 0.0005 * exp((V + 50) / 12.1) / (1 + exp((V + 50) / 17.5))
  beta_x1 = 0.0013 * exp((-(V + 20)) / 16.67) / (1 + exp((-(V + 20)) / 25))
  d(x1)/dtime = alpha_x1 * (1 - x1) - beta_x1 * x1
Component plateau_potassium_current2
  i_x2 = x2 * I_x2
  I_x2 = 25 + 1 * 0.385 * V
Component plateau_potassium_current2_x2_gate
  values: x2 = 0.0176854
  alpha_x2 = 0.000127 * 1 / (1 + exp((-(V + 19)) / 5))
  beta_x2 = 0.0003 * exp((-(V + 20)) / 16.67) / (1 + exp((-(V + 20)) / 25))
  d(x2)/dtime = alpha_x2 * (1 - x2) - beta_x2 * x2
Component transient_chloride_current
  values: E_Cl = -70 millivolt, g_qr = 2.5 milliS per cm2
  i_qr = g_qr * q * r * (V - E_Cl)
Component transient_chloride_current_q_gate
  values: q = 3.11286
  alpha_q = 0.008 * V / (1 - exp((-0.1) * V))
  beta_q = 0.08 * exp((-0.0888) * V)
  d(q)/dtime = alpha_q * (1 - q) - beta_q * q
Component transient_chloride_current_r_gate
  values: r = 0.135001
  alpha_r = 3.3e-05 * exp((-V) / 17)
  beta_r = 0.033 / (exp((-(V + 30)) / 8) + 1)
  d(r)/dtime = alpha_r * (1 - r) - beta_r * r
Component time_independent_outward_current
  values: E_K1 = -30 millivolt
  i_K1 = I_K2 / 2.8 + 0.2 * (V - E_K1) / (1 - exp((-(V - E_K1)) / 25))
Component sodium_background_current
  values: g_Nab = 0.105 milliS per cm2
  i_Na_b = g_Nab * (V - E_Na)
Component chloride_background_current
  values: g_Clb = 0.01 milliS per cm2
  i_Cl_b = g_Clb * (V - E_Cl)

This is McAllister-Noble-Tsien Purkinje Fibre Model 1975 (CellML model, repository ModelEngineering/ExplorerSB).

Publication: PMID 1185607

This is a code and units checked version of the model including two variants - A and B - with different formulations for the transient chloride current r gate. The kinetics for this gate in Model B come from an extensive study by Fozzard and Hiraoka. Results using model A are very dependent on initial conditions. Model B has a notch which is less frequency labile than that of model A. This is model B. The model runs in both OpenCell and COR to replicate the published results. The units have been checked and are consistent.
Following Denis Noble's 1962 model of cardiac action potentials in Purkinje fibres, the next significant development in cardiac membrane modelling occurred when R.E. McAllister, D. Noble and R.W. Tsien (1975) published a paper which formulated new ionic current equations based on new experimental data. The description of the kinetics of the currents is still based on the Hodgkin-Huxley formalism, but the currents themselves incorporate some significant new changes, and the total ionic current is broken down into nine discrete, individual ionic fluxes (see the figure below).
The complete original paper reference is cited below:
Reconstruction of the Electrical Activity of Cardiac Purkinje Fibres, McAllister, R.E. Noble, D. and Tsien, R.W. 1975, Journal of Physiology, 251, 1-59. PubMed ID: 1185607